Organism: Homo sapiens

Regulation collected from pathway and interaction resources:
1. Signalling regulators without a cited paper, each inhibits [this complex]: CARD8, GLMN, GPSM3, IRGM [KEGG-MEDICUS]

Intercellular roles and location: ecm, intracellular

Target: NLRP3+PYCARD
Identifier: complex of Q96P20_Q9ULZ3